Kinetic measurements of one enzymatic reaction
Trichoderma reesei: D-xylose 1-dehydrogenase (NADP+) (EC 1.1.1.179).
  - forward direction; rate law Michaelis-Menten; recombinant; pH 8.1, 30 °C; concentration(D-Xylose) 0.3 M, Km(NADP+) 0.00025 ± 9e-05 M, Vmax 0.00051 ± 2e-05 katal g^-1, concentration(NADP+) 0 to 0.01 M
  - forward direction; rate law Michaelis-Menten; recombinant; pH 8.1, 30 °C; Km(D-Xylose) 0.043 ± 0.005 M, Vmax/Km(D-Xylose) 510 M^-1 s^-1, Vmax 0.0005 ± 3e-05 katal g^-1, kcat 21.8 s^-1, concentration(NADP+) 0.0008 M, concentration(D-Xylose) 0 to 0.5 M

Reaction: NADP+ + D-Xylose <-> Unknown + H+ + NADPH (SABIO-RK)
MetaNetX Reaction: MNXR172893